# T-box(Gly) regulon

Organism: Lactobacillus reuteri JCM 1112
Source: RegPrecise 3
Regulator type: RNA regulatory element
Size: 2 genes in 1 operons
Method: comparative genomics reconstruction; positions are relative to the first gene's start codon

Regulated operons:
Operon glyQ-glyS
  Element: TATTGGCAATGACAG... at -216 (score 50.1)
  glyQ (LAR_0711): Glycyl-tRNA synthetase alpha chain (EC 6.1.1.14)
  glyS (LAR_0712): Glycyl-tRNA synthetase beta chain (EC 6.1.1.14)

Biological process: Amino acid metabolism
Effector: Gly-tRNA
Regulator family: RF00230
Regulog: T-box(Gly) - Lactobacillaceae
